# Sphingomyelin
KEGG compound C00550

## Properties
Formula: C24H49N2O6PR

## Reactions
CDP-choline + N-Acylsphingosine <=> CMP + Sphingomyelin (R01891, EC 2.7.8.3)
Sphingomyelin + H2O <=> N-Acylsphingosine + Choline phosphate (R02541, EC 3.1.4.12)
Sphingomyelin + H2O <=> Choline + Ceramide 1-phosphate (R02542, EC 3.1.4.41)
Acyl-CoA + Sphingosyl-phosphocholine <=> CoA + Sphingomyelin (R02543, EC 2.3.1.24)
N-Acylsphingosine + Phosphatidylcholine <=> Sphingomyelin + 1,2-Diacyl-sn-glycerol (R08969, EC 2.7.8.27)

## Pathways
Sphingolipid metabolism (map00600)
Metabolic pathways (map01100)
Sphingolipid signaling pathway (map04071)
Necroptosis (map04217)

## Networks
Sphingolipid degradation (nt06014)
Lysosome (nt06551)

## Classification
Compounds with biological roles > Lipids > Phospholipids > Phosphosphingolipids
Lipids > SP  Sphingolipids > SP03 Phosphosphingolipids > SP0301 Ceramide phosphocholines (sphingomyelins)
Anatomical Therapeutic Chemical (ATC) classification > A ALIMENTARY TRACT AND METABOLISM > A05 BILE AND LIVER THERAPY > A05B LIVER THERAPY, LIPOTROPICS > A05BA Liver therapy > A05BA10 Phospholipids

## Comment
Generic compound in reaction hierarchy
ATC code: A05BA10

## Cross-references
PubChem: 3831
ChEBI: 17636 184744 185051 190464 62490
LIPIDMAPS: LMSP03010000
